MNXR200925: reaction in the MetaNetX namespace

Reaction: a 5'-end phospho-ribonucleoside in mRNA + FAD = a 5'-end FAD-phospho-ribonucleoside in mRNA + H2O
Not balanced or not checked.
Compounds:
- a 5'-end phospho-ribonucleoside in mRNA (MNXM1091138; rheaG:15692)
- FAD (MNXM1364149; chebi:57692), C27H33N9O15P2, charge 0, SMILES CC1=CC2=C(C=C1C)N(C[C@H](O)[C@H](O)[C@H](O)COP(=O)(O)OP(=O)(O)OC[C@H]1O[C@@H](N3C=NC4=C3N=CN=C4N)[C@H](O)[C@@H]1O)C1=NC(=O)NC(=O)C1=N2
- a 5'-end FAD-phospho-ribonucleoside in mRNA (MNXM1563228; rheaG:17275)
- H2O (WATER; mnx:WATER), H2O, charge 0, SMILES [H]O[H]

The same reaction in each source database:
- Rhea 67492: a 5'-end FAD-phospho-ribonucleoside in mRNA + H2O = a 5'-end phospho-ribonucleoside in mRNA + FAD + H(+)
